ITGB3BP
Organism: Homo sapiens
Identifier: Q13352
Protein name: Centromere protein R

Regulation collected from pathway and interaction resources:
1. PAK1 (Serine/threonine-protein kinase PAK 1) activates ITGB3BP [PhosphoSite, RLIMS-P, SIGNOR, Sparser, iPTMnet; PMID 25409762, 18521086]
2. CDK2 (Cyclin-dependent kinase 2) acts on ITGB3BP [PhosphoSite, iPTMnet; PMID 11810239]
3. MTA1 (Metastasis-associated protein MTA1) inhibits ITGB3BP [HPRD, InnateDB, Lit-BM-17, Wang; PMID 15254226]
4. FOXP3 (Forkhead box protein P3) regulates transcription of ITGB3BP [HTRIdb; PMID 20554955]
5. MTA1 (Metastasis-associated protein MTA1) induces transcription of ITGB3BP [TRRUST; PMID 15254226]
6. Transcription factors without a cited paper, each regulates transcription of ITGB3BP: E2F4 [ENCODE-proximal, PAZAR, RegNetwork, TRED, DoRothEA confidence A]
7. Phosphorylation at Ser28 by PAK1 [PhosphoSite, RLIMS-P, SIGNOR, Sparser; PMID 18521086]
8. Phosphorylation at Ser33 by CDK2 [PhosphoSite]
9. Phosphorylation at Ser46 by CDK2 [PhosphoSite]
10. Phosphorylation at Ser67 by PAK1 [PhosphoSite]
11. Phosphorylation at Ser72 by CDK2 [PhosphoSite]
12. Phosphorylation at Ser85 by CDK2 [PhosphoSite]
13. Binding partners, no direction known: ARFIP2 [HPRD, IntAct, SPIKE; PMID 16189514, 25416956]; CCNA2 [HPRD, LMPID, Lit-BM-17; PMID 10673397]; CENPU [HINT, IntAct; PMID 26496610, 33961781, 35420891, 35525244, 36085283]; CERT1 [HPRD, IntAct, SPIKE; PMID 16189514, 25416956]; DDX24 [HPRD, SPIKE; PMID 16169070]; ITGB1 [Adhesome, Wang; PMID 7593198]; PIH1D2 [HuRI, IntAct; PMID 31515488, 32296183]; RECQL5 [HPRD, SPIKE; PMID 16169070]; RXRA [HPRD, Lit-BM-17, SPIKE; PMID 10490654, 16189514]; THRA [HINT, Lit-BM-17; PMID 10490654, 11713274]

Intercellular roles and location: adhesion, cell adhesion, intracellular, matrix adhesion, plasma membrane